AgaR2 regulon
Enterococcus faecalis V583, RegPrecise 3

Biological process: N-acetylgalactosamine utilization
Effector: N-acetylgalactosamine-6-phosphate
Regulator family: GntR/Others
Regulator locus tag: EF1809
Regulog: AgaR2 - Enterococcaceae
Regulator type: Transcription factor
Size: 9 genes in 1 operons
Method: comparative genomics reconstruction; positions are relative to the first gene's start codon

Regulated operons:
Operon agaR2-agaS-agaY-agaZ-bgaC-gadV-gadW-gadE-gadF
  Site: TTTGTGGTTATAACCAGTTA at -37 (score 5.5)
  agaR2 (EF1809): N-acetylgalactosamine utilization transcriptional regulator AgaR2, GntR family
  agaS (EF1808): Predicted galactosamine-6-phosphate isomerase (EC 5.3.1.-)
  agaY (EF1807): Tagatose 1,6-diphosphate aldolase (EC 4.1.2.40)
  agaZ (EF1806): Tagatose-6-phosphate kinase (EC 2.7.1.144) / 1-phosphofructokinase (EC 2.7.1.56)
  bgaC (EF1805): Beta-galactosidase (EC 3.2.1.23)
  gadV (EF1804): Predicted galactosamine disaccharide-specific PTS, EIIB component (EC 2.7.1.69)
  gadW (EF1803): Predicted galactosamine disaccharide-specific PTS, EIIC component (EC 2.7.1.69)
  gadE (EF1802): Predicted galactosamine disaccharide-specific PTS, EIID component (EC 2.7.1.69)
  gadF (EF1801): Predicted galactosamine disaccharide-specific PTS, EIIA component (EC 2.7.1.69)
